eurocidin D, eurocidin E biosynthetic gene cluster from Streptomyces eurocidicus ATCC 27428 (MIBiG BGC0002104)

Organism: Streptomyces eurocidicus ATCC 27428 (NCBI taxon 66423)
Biosynthetic class: NRPS, Type I; PKS, Type I
Locus: NZ_LGUI01000004.1, positions 52350-147183. Evidence linking the locus to the compound: Gene expression correlated with compound production
Annotation: completeness complete, quality questionable.

Compounds
- eurocidin D: SMILES CCC(C)C1C/C=C/C=C\C=C/C=C\C=C\C(CC2C(C(CC(O2)(CC(C(CCC(=O)CC(CC(=O)O1)O)O)O)O)O)C(=O)O)O[C@H]3[C@H]([C@H]([C@@H]([C@H](O3)C)O)N)O; bioactivity: antifungal; structure evidence: NMR; Mass spectrometry; database ids pubchem:6444003, npatlas:NPA021319
- eurocidin E: SMILES CCC(C)C1C/C=C\C=C/C=C\C=C\C=C/C(CC2C(C(CC(O2)(CC(CCCC(=O)CC(CC(=O)O1)O)O)O)O)C(=O)O)O[C@H]3[C@H]([C@H]([C@@H]([C@H](O3)C)O)N)O; bioactivity: antifungal; structure evidence: NMR; Mass spectrometry; database ids pubchem:6444004, npatlas:NPA021318

Genes, in cluster order
- AF335_RS14700 (WP_102918835.1; 607 aa, + strand): amino acid adenylation domain-containing protein. predicted role: biosynthetic; domain order AMP-binding - PCP
- AF335_RS14705 (WP_102918836.1; 235 aa, + strand): alpha/beta fold hydrolase. predicted role: biosynthetic, additional; domain order Thioesterase
- AF335_RS14710 (WP_102918837.1; 144 aa, + strand): Immediate-early protein 2
- AF335_RS14715 (WP_102918838.1; 228 aa, - strand): DJ-1/PfpI family protein
- AF335_RS14720 (WP_102918839.1; 312 aa, + strand): helix-turn-helix domain-containing protein. predicted role: regulatory
- AF335_RS14725 (WP_102918840.1; 272 aa, - strand): SGNH/GDSL hydrolase family protein. EC 3.1.-.-
- AF335_RS14730 (WP_102918841.1; 68 aa, + strand): hypothetical protein
- AF335_RS14735 (WP_102918842.1; 345 aa, + strand): GDP-mannose 4,6-dehydratase. predicted role: biosynthetic, additional; domains RmlD_sub_bind; EC 4.2.1.47
- AF335_RS14740 (WP_102919232.1; 9500 aa, + strand): type I polyketide synthase. predicted role: biosynthetic; domain order PKS_Docking_Nterm - PKS_KS(Modular-KS) - PKS_AT - PKS_DH - PKS_KR - PKS_PP - PKS_KS(Modular-KS) - PKS_AT - PKS_KR - ACP - PKS_KS(Modular-KS) - PKS_AT - PKS_KR - ACP - PKS_KS(Modular-KS) - PKS_AT - PKS_KR - PKS_PP - PKS_KS(Modular-KS) - PKS_AT - PKS_KR - ACP - PKS_KS(Modular-KS) - PKS_AT - PKS_KR - PKS_PP - PKS_Docking_Cterm
- AF335_RS14745 (WP_102918843.1; 2129 aa, + strand): type I polyketide synthase. predicted role: biosynthetic; domain order PKS_KS(Modular-KS) - PKS_AT - PKS_DH - PKS_ER - PKS_KR - ACP - PKS_Docking_Cterm
- AF335_RS14750 (WP_102918844.1; 3720 aa, + strand): type I polyketide synthase. predicted role: biosynthetic; domain order PKS_Docking_Nterm - PKS_KS(Modular-KS) - PKS_AT - PKS_DH - PKS_KR - ACP - PKS_KS(Modular-KS) - PKS_AT - PKS_DH - PKS_KR - PKS_PP
- AF335_RS14755 (WP_102918845.1; 8485 aa, + strand): type I polyketide synthase. predicted role: biosynthetic; domain order PKS_Docking_Nterm - PKS_KS(Modular-KS) - PKS_AT - PKS_KR - PKS_PP - PKS_KS(Modular-KS) - PKS_AT - PKS_DH - PKS_KR - ACP - PKS_KS(Modular-KS) - PKS_AT - PKS_DH - PKS_KR - ACP - PKS_KS(Modular-KS) - PKS_AT - PKS_DH - PKS_KR - PKS_PP - PKS_KS(Modular-KS) - PKS_AT - PKS_DH - PKS_KR - PKS_PP - PKS_Docking_Cterm
- AF335_RS14760 (WP_102918846.1; 285 aa, - strand): ABC transporter permease. predicted role: transport
- AF335_RS14765 (WP_228773449.1; 326 aa, - strand): ATP-binding cassette domain-containing protein. predicted role: transport
- AF335_RS14770 (WP_244927023.1; 1115 aa, - strand): type I polyketide synthase. predicted role: biosynthetic; domain order PKS_KS(Modular-KS) - PKS_AT - PKS_PP - PKS_Docking_Cterm
- AF335_RS14775 (WP_102918848.1; 63 aa, - strand): ferredoxin. predicted role: other
- AF335_RS14780 (WP_102918849.1; 392 aa, - strand): cytochrome P450. predicted role: biosynthetic, additional; domains p450
- AF335_RS14785 (WP_102918850.1; 352 aa, - strand): DegT/DnrJ/EryC1/StrS family aminotransferase. predicted role: biosynthetic, additional; domains DegT_DnrJ_EryC1, Aminotran_1_2, Aminotran_5; EC 2.6.1.-
- AF335_RS14790 (WP_102918851.1; 459 aa, - strand): glycosyltransferase. predicted role: biosynthetic, additional
- AF335_RS14795 (WP_184743891.1; 192 aa, + strand): LuxR C-terminal-related transcriptional regulator
- AF335_RS14800 (WP_102918853.1; 407 aa, - strand): SGNH/GDSL hydrolase family protein
- AF335_RS14805 (WP_244927024.1; 486 aa, + strand): cytochrome P450. predicted role: biosynthetic, additional; domains p450
- AF335_RS14810 (WP_184743885.1; 161 aa, - strand): hypothetical protein

Assembly line
Module 1 on AF335_RS14740 (PKS modular): ketosynthase - acyltransferase - ketoreductase - ACP
Module 2 on AF335_RS14740 (PKS modular): ketosynthase - acyltransferase - ketoreductase - ACP
Module 3 on AF335_RS14740 (PKS modular): ketosynthase - acyltransferase - ketoreductase - ACP
Module 4 on AF335_RS14740 (PKS modular): ketosynthase - acyltransferase - ketoreductase - ACP
Module 5 on AF335_RS14740 (PKS modular): ketosynthase - acyltransferase - ketoreductase - ACP
Module 6 on AF335_RS14740 (PKS modular): ketosynthase - acyltransferase - ketoreductase - ACP
Module 7 on AF335_RS14745 (PKS modular): ketosynthase - acyltransferase - dehydratase - enoylreductase - ketoreductase - ACP
Module 8 on AF335_RS14750 (PKS modular): ketosynthase - acyltransferase - dehydratase - ketoreductase - ACP
Module 9 on AF335_RS14750 (PKS modular): ketosynthase - acyltransferase - dehydratase - ketoreductase - ACP
Module 10 on AF335_RS14755 (PKS modular): ketosynthase - acyltransferase - ketoreductase - ACP
Module 11 on AF335_RS14755 (PKS modular): ketosynthase - acyltransferase - dehydratase - ketoreductase - ACP
Module 12 on AF335_RS14755 (PKS modular): ketosynthase - acyltransferase - dehydratase - ketoreductase - ACP
Module 13 on AF335_RS14755 (PKS modular): ketosynthase - acyltransferase - dehydratase - ketoreductase - ACP
Module 14 on AF335_RS14755 (PKS modular): ketosynthase - acyltransferase - dehydratase - ketoreductase - ACP
Module 15 on AF335_RS14770 (PKS modular): ketosynthase - acyltransferase - ACP

References: PMID 13286189, PMID 13192035, PMID 5416650, PMID 2358399, PMID 2358398